saccharin
Type: synthetic organic

Targets:
- TAS2R31 [TAS2R31] (agonist; pEC50 3.0; human; PMID 15537898)
- TAS2R43 [TAS2R43] (agonist; pEC50 2.8; human; PMID 15537898)